Organism: Homo sapiens

Regulation collected from pathway and interaction resources:
- SPI1 (Transcription factor PU.1) acts on [this gene product] [SPIKE; PMID 14623259]
- IRX1 (Iroquois-class homeodomain protein IRX-1) represses transcription of [this gene product] [GOA, SIGNOR; PMID 20440264]
- RUNX1 (Runt-related transcription factor 1) induces transcription of [this gene product] [HOCOMOCO, JASPAR, TRRUST, DoRothEA confidence C; PMID 14623259]
- SP3 (Transcription factor Sp3) induces transcription of [this gene product] [RegNetwork, TRED, TRRUST, DoRothEA confidence A; PMID 14623259]
- SPI1 (Transcription factor PU.1) induces transcription of [this gene product] [DoRothEA-A, PAZAR, TFactS, TFe, TRRUST, DoRothEA confidence A; PMID 14623259]

Intercellular roles and location: ecm, intracellular, ligand, secreted

Target: BPI
Identifier: P17213
Protein name: Bactericidal permeability-increasing protein